Proposed working model for the UVR8–LOX1 module promoting UV-B-induced stomatal closure
The UV-B photoreceptor UVR8 interacts with the LOX1 enzyme to promote stomatal closure through the LOX-derived oxylipin pathway. Yan Liu, et al. Plant Cell. 2025 Apr;37(4). PMC11979336, F11

A proposed working model for the UVR8–LOX1 module promoting UV-B-induced stomatal closure. UV-B light promotes the accumulation of PUFAs, linoleic acid (18:2) and α-linolenic acid (18:3) primarily mediated by PLIP1/PLIP3, and induces the expression of LOX1, whose encoding enzyme catabolizes them for oxylipin production. UVR8 is photoactivated and monomerized to interact with LOX1, which in turn activates the LOX-derived oxylipin pathway through SA biosynthesis and signaling pathway and ultimately promotes stomatal closure. Mutating the UVR8-interacting sites of LOX1 (mutation of K239 and E240 in UVR8–LOX1 interacting sites to A, LOX1KEA) retains LOX1 activity but abolishes the interaction with UVR8, which attenuates the activation of the LOX-derived oxylipin pathway and UV-B-induced stomatal closure. Disruption of the metal-binding site (mutation of H519, H524, and H711 in metal-binding sites to Q, LOX1HQ) of LOX1 impairs LOX1 activity but retains its interaction with UVR8. The disruption of the oxygen cavity (mutation of R216 in the oxygen cavity to F, LOX1RF) or substrate cavity (mutation of L561 and L566 in the substrate cavity to F, LOX1LF) of LOX1 impairs LOX1 activity and abolishes UVR8 interaction, leading to no stomatal response to UV-B exposure
